# IDI1, isopentenyl-diphosphate delta isomerase 1 (Homo sapiens)

Lipid-related gene in the LIPID MAPS Proteome Database (LMP006648). Gene ID 3422. UniProt Q13907.

Synonyms: IPP1; IPPI1
Alternate names: isopentenyl-diphosphate Delta-isomerase 1; IPP isomerase 1; isopentenyl pyrophosphate isomerase 1; isopentenyl diphosphate dimethylallyl diphosphate isomerase 1
Map Location: 10p15.3
EC Number: 5.3.3.2
Summary: IDI1 encodes a peroxisomally-localized enzyme that catalyzes the interconversion of isopentenyl diphosphate (IPP) to its highly electrophilic isomer, dimethylallyl diphosphate (DMAPP), which are the substrates for the successive reaction that results in the synthesis of farnesyl diphosphate and, ultimately, cholesterol. It has been shown in peroxisomal deficiency diseases such as Zellweger syndrome and neonatal adrenoleukodystrophy that there is reduction in IPP isomerase activity. [provided by RefSeq, Jul 2008]
Catalytic Activity: Isopentenyl diphosphate = dimethylallyl diphosphate.
Cofactor: Name=Mg(2+); Xref=ChEBI
Function: Catalyzes the 1,3-allylic rearrangement of the homoallylic substrate isopentenyl (IPP) to its highly electrophilic allylic isomer, dimethylallyl diphosphate (DMAPP).
Pathway: Isoprenoid biosynthesis; dimethylallyl diphosphate biosynthesis; dimethylallyl diphosphate from isopentenyl diphosphate: step 1/1.
Similarity: Belongs to the IPP isomerase type 1 family.
Similarity: Contains 1 nudix hydrolase domain.
Subcellular Location: Peroxisome.
Subunit: Monomer.
KEGG pathways: Terpenoid backbone biosynthesis
GO function: hydrolase activity (IEA); isopentenyl-diphosphate delta-isomerase activity (IDA); magnesium ion binding (IDA); manganese ion binding (IDA); metal ion binding (IEA)
GO process: cholesterol biosynthetic process (TAS); dimethylallyl diphosphate biosynthetic process (IEA); isoprenoid biosynthetic process (IDA); response to stilbenoid (IEA); small molecule metabolic process (TAS)
GO component: cytosol (TAS); mitochondrion (IEA); peroxisome (IDA)
Domains: Isopentenyl-diphosphate delta-isomerase, type 1; NUDIX hydrolase domain; NUDIX hydrolase domain-like